GNG13 (guanine nucleotide binding protein (G protein), gamma 13)
Signalling relations curated in SPIKE. Organism: Homo sapiens.

Member of: G-gamma proteins (family)